Diltiazem metabolic pathway (PW124465)

Organism: Homo sapiens
Category: Metabolic

Description
Diltiazem is subject to extensive first-pass metabolism, which explains its relatively low absolute oral bioavailability. It undergoes N-demethylation primarily mediated by CYP3A4. CYP2D6 is responsible for O-demethylation and esterases mediate deacetylation. There was large inter-individual variability in the circulating plasma levels of metabolites in healthy volunteers. In healthy volunteers, the major circulating metabolites in the plasma are N-monodesmethyl diltilazem, deacetyl diltiazem, and deacetyl N-monodesmethyl diltiazem, which are all pharmacologically active. Deacetyl diltiazem retains about 25-50% of the pharmacological activity to that of the parent compound. Deacetyl diltiazem can be further transformed into deacetyl diltiazem N-oxide or deacetyl O-desmethyl diltiazem. N-monodesmethyl diltilazem can be further metabolized to N,O-didesmethyl diltiazem. Deacetyl N-monodesmethyl diltiazem can be further metabolized to deacetyl N,O-didesmethyl diltiazem, which can be glucuronidated or sulphated. Diltiazem can be O-demethylated by CYP2D6 to form O-desmethyl diltiazem.

Proteins
Canalicular multispecific organic anion transporter 2 (ABCC3, O15438); Cytochrome P450 3A4 (CYP3A4, P08684); Liver carboxylesterase 1 (CES1, P23141); Cytochrome P450 2D6 (CYP2D6, P10635)

Compounds and other labels in the diagram
Deacetyldiltiazem; Diltiazem

References
PMID 29126136, PMID 21942630